2-(5'-Methylthio)pentylmalic acid
KEGG compound C17222
Also called: 2-(5'-Methylthio)pentylmalate

[Properties]
- Formula: C10H18O5S
- Exact mass: 250.0875
- Mol weight: 250.31

[Reactions]
- 2-Oxo-7-methylthioheptanoic acid + Acetyl-CoA + H2O <=> 2-(5'-Methylthio)pentylmalic acid + CoA (R08631, EC 2.3.3.17)
- 2-(5'-Methylthio)pentylmalic acid <=> 3-(5'-Methylthio)pentylmalic acid (R08634, EC 4.2.1.170)

[Pathways]
- 2-Oxocarboxylic acid metabolism (map01210)

[Cross-references]
- PubChem: 96023630
- KNApSAcK: C00007642
- NIKKAJI: J2.806.003C
